OptFlux repository model iAK692: Succinate exchange
Organism: an organism that the file does not name
2 reactions.

reaction | equation | compartment | EC | gene rule | PMID
Succinate transport via diffusion (extracellular to periplasm) | succinate [cytosol] ⇌ succinate [extra_organism] | several | - | - | - Closed in the default model.
Boundary reactions, extra_organism, closed by default: succinate.